Organism: Mus musculus

Ligands in cell-cell communication lists:
Il13 (Interleukin-13): listed by OmniPath ligrecextra; stimulation; PMID 12704343, 33961781, 11709756, 22952195, 8910586, 7721786, 19880493, 11313257, 26554818, 8920992, 18243101
Il4 (Interleukin-4): listed by OmniPath ligrecextra; stimulation; PMID 2278997, 7918378, 8639787, 18243101, 11786020, 10219247, 17145710, 10850446, 17312100, 9874253, 7721786, 2307934, 8266078, 21889455, 23597562, 12704343, 11815609, 31387945, 23331499, 18852293

Receptor: Il4r
Protein name: Interleukin-4 receptor subunit alpha